Type: protein
Organism: Homo sapiens

Targets:
1. [this protein] represses the expression of DDX20 by transcriptional regulation. PMID 22028472
2. [this protein] represses the expression of DUSP6 by transcriptional regulation. PMID 22028473
3. [this protein] represses the expression of [this protein] by transcriptional regulation. PMID 22028471

Regulator: ETV3
Identifier: P41162
Protein name: ETS translocation variant 3